Target: phosphatidylinositol 4-kinase type 2 beta
Class: enzyme
Family: Phosphatidylinositol kinases
Genes: human PI4K2B; mouse Pi4k2b; rat Pi4k2b

Ligands:
- Approved drug: adenosine (inhibitor, inhibition, family selective; pIC50 4.5-5.0; human; PMID 21704602)